rdgB (Protein retinal degeneration B, P43125), Drosophila melanogaster
============================================================

Lipid metabolism enzyme curated in SwissLipids (SLP:000000468). Curated reactions: 2.

- 1,2-diacyl-sn-glycero-3-phospho-1D-myo-inositol => 1,2-diacyl-sn-glycero-3-phospho-1D-myo-inositol [RHEA:38692]
- 1 1,2-diacyl-sn-glycero-3-phosphate => 1 1,2-diacyl-sn-glycero-3-phosphate [RHEA:36436]